Organism: Homo sapiens
Assembly: Heteropentamer

Components:
GABRB1 (Gamma-aminobutyric acid receptor subunit beta-1, UniProt P18505), 2 copies
GABRG2 (Gamma-aminobutyric acid receptor subunit gamma-2, UniProt P18507), 1 copy
GABRA3 (Gamma-aminobutyric acid receptor subunit alpha-3, UniProt P34903), 2 copies

Ligands: Benzodiazepines (CHEBI:22720); ineffective without the presence of GABA.; Gamma-aminobutyric acid (CHEBI:16865); Allopregnanolone (CHEBI:50169)
Disease: Implicated in a variety of neurological and neuropsychiatric disorders resulting from the dysregulation of GABAergic synapses, including epilepsy, eating disorders, autism and bipolar disorders.
Rhea reactions: RHEA:29823
Evidence: biological system reconstruction evidence based on paralogy evidence used in manual assertion (ECO:0005546)
References: PMID 35005623, PMID 34417930, PMID 18790874

Complex: GABA-A receptor, alpha3-beta1-gamma2 complex
Complex Portal accession: CPX-8721
Also called: Gamma-aminobutyric acid (GABA-A) receptor; GABA-A alpha3/beta1/gamma2 receptor; GABRA3/GABRB1/GABRG2 receptor; GABA-A (a3-b1-g2) receptor

Ligand-gated chloride channel which acts as the main driver of fast inhibitory neurotransmission in the nervous system. GABA (CHEBI:16865), the major inhibitory neurotransmitter in the vertebrate brain, mediates neuronal inhibition by binding to the GABA/benzodiazepine receptor and opening a chloride ion-selective pore. GABA-A receptors assemble in specific combinations of receptor subunits from a pool of nineteen in a cell-type specific manner, giving rise to receptors with distinct distributions and functions in both physiological and disease states. GABA-A alpha-3 receptor subtypes undergo pre-mRNA editing by adenosine desaminase (ADAR) resulting in reduced cell surface expression and the total number of alpha-3 subunits, suggesting that editing plays a role in receptor trafficking. Their many allosteric sites, which bind compounds with anticonvulsant, anti-anxiety, analgesic, sedative and anaesthetic properties make GABA-A receptors attractive drug targets.

Properties: Most GABAA receptors contain one type of alpha and beta subunit, and a single gamma polypeptide in a ratio of 2:2:1; GABA-A receptor, alpha-3/beta-1/gamma-2 (a3b1g2) assembly is thought to contain 2 x a3, 2 x b1 and 1 x g2 subunits, arranged around a central chloride ion channel in a symmetrical fashion. Neurotransmitter binding site is typically at the extracellular interface between two neighboring subunits, where the principal face (+) is made up of three loops (A, B, and C), and the complementary face (-) of three beta-strands and one loop (D, E, F, or G). Binding sites for GABA and benzodiazepine are thought to be at the b1+/a3- and a3+/g2- at the principal and complementary interfaces, respectively. Receptor components comprise an extracellular domain (ECD) rich in beta-sheets, a transmembrane domain (TMD) consisting of four alpha helices, and two intracellular, unstructured loops; a short M1-2 and a longer M3-4 loop, connecting the alpha-helices. The ECDs harbor the sites for the natural agonist GABA and drugs, such as benzodiazepines, while the TMD hosts the binding site for allosteric modulators such as endogenous neurosteroids.

Gene Ontology: GABA-A receptor activity (GO:0004890); extracellular ligand-gated monoatomic ion channel activity (GO:0005230); chloride channel activity (GO:0005254); gamma-aminobutyric acid signaling pathway (GO:0007214); benzodiazepine receptor activity (GO:0008503); GABA-A receptor complex (GO:1902711)